# Mannosylneogalabiaosylceramide
KEGG glycan G12766
Also called: (Gal)2 (Man)1 (Cer)1

[Properties]
  Mass: 486.4 (Cer)
  Composition: (Gal)2 (Man)1 (Cer)1

[Cross-references]
  GlyTouCan: G48752SI
  JCGGDB: JCGG-STR016103
  LipidBank: GSG2045

[References]
  Sugita M et al. Structural elucidation of two novel amphoteric glycosphingolipids from the earthworm, Pheretima hilgendorfi. Biochim Biophys Acta 1259:220-6 (1995) PMID:8541328
